Target: DYRK1A
Organism: Homo sapiens
Identifier: Q13627
Protein name: Dual specificity tyrosine-phosphorylation-regulated kinase 1A

Regulation collected from pathway and interaction resources:
DYRK1A (Dual specificity tyrosine-phosphorylation-regulated kinase 1A) activates DYRK1A [HINT, HPRD, HPRD-phos, Kinexus, NetPath, PhosphoSite, SIGNOR, dbPTM, iPTMnet; PMID 20981014, 22998443, 23665168, 24239188, 25730262, 25945585, 26735018, 27736065, 30095246, 30217414, 31766108, 32003560, 32077280, 32832032, 33339338, 33975430, 34143631, 34323401, 34742017, 34785661, 36288453, 17229891, 18691976, 12138125, 10910078, 11672423, 15592455, 17192257, 17389395, 18088087, 19413330, 19534553, 19690332]
DCAF7 (DDB1- and CUL4-associated factor 7) activates DYRK1A [HINT, IntAct, SIGNOR; PMID 20940704, 27307198, 32707033, 33961781, 35016035, 36950384, 14593110]
PPM1B (Protein phosphatase 1B) inhibits DYRK1A [SIGNOR; PMID 33380426]
Signalling regulators without a cited paper, each activates DYRK1A: NFATC1 [Wang]
AR (Androgen receptor) regulates transcription of DYRK1A [HTRIdb; PMID 20610535]
FOXP3 (Forkhead box protein P3) regulates transcription of DYRK1A [HTRIdb; PMID 20554955]
REST (RE1-silencing transcription factor) induces transcription of DYRK1A [ExTRI, NTNU.Curated, Pavlidis2021, TRRUST, DoRothEA confidence D; PMID 21252229]
hsa-miR-1246 targets the mRNA of DYRK1A [miRTarBase; PMID 24861464]
hsa-miR-199b-5p targets the mRNA of DYRK1A [miRecords; PMID 21102440]
hsa-miR-211 targets the mRNA of DYRK1A [miRTarBase; PMID 34121317]
hsa-miR-302a-3p targets the mRNA of DYRK1A [ncRDeathDB; PMID 24861464]
hsa-miR-302a-5p targets the mRNA of DYRK1A [ncRDeathDB; PMID 24861464]
hsa-miR-4448 targets the mRNA of DYRK1A [ncRDeathDB; PMID 24861464]
Small molecules without a cited paper, each acts on DYRK1A: 5330286, 9931954 [CancerDrugsDB]
Dephosphorylation at Ser258 by PPM1B [SIGNOR; PMID 33380426]
Phosphorylation at Tyr319 by DYRK1A [SIGNOR; PMID 10910078]
Phosphorylation at Tyr321 by DYRK1A [RLIMS-P, SIGNOR; PMID 10910078, 11672423, 23665168, 27375444, 28053047]
Phosphorylation at Ser519 by DYRK1A [HPRD, KEA; PMID 17229891]
Phosphorylation at Ser520 by DYRK1A [HPRD, KEA; PMID 17229891, 18691976]
Phosphorylation at Ser529 by DYRK1A [HPRD, KEA, PhosphoSite, SIGNOR; PMID 17229891]
Binding partners, no direction known: DYNLL1 [HINT, IntAct; PMID 33961781, 35271311, 35914814, 36950384]; FAM53C [HINT, IntAct; PMID 33961781, 35914814, 36950384]; LZTS2 [HINT, IntAct, Lit-BM-17; PMID 23602568, 33961781, 26186194]; RB1 [HINT, IntAct, Lit-BM-17; PMID 23602568, 32707033]; RBL1 [HINT, IntAct, Lit-BM-17; PMID 23602568, 32707033]; TRAF2 [ELM, HINT; PMID 34117217, 30561431, 35914814]; TRAF3 [HINT, InnateDB; PMID 34591642, 36950384, 22792062]; TROAP [IntAct, Lit-BM-17; PMID 23602568]; YWHAB [HINT, HPRD, IntAct, Lit-BM-17, SPIKE; PMID 17229891, 17353931, 36931259, 36950384, 17145710]

Intercellular roles and location: intracellular, receptor
NetPath pathways: Epidermal growth factor receptor (EGFR); Hedgehog; T Cell Receptor (TCR)
SignaLink pathways: Hedgehog